INTS2: pathway-derived functional interactions
Reactome functional interaction network. Organism: Homo sapiens.

INTS2 is acted on by [activation] PCF11, SSU72, SUPT4H1, SUPT5H.
INTS2 is acted on by [catalysis, same complex, shared input] CCNK, CCNT1, CCNT2, CDK7, CDK9, GTF2A1, GTF2A2, GTF2B, GTF2E1, GTF2E2, GTF2F1, GTF2F2, POLR2A, POLR2B, POLR2C, POLR2D, POLR2E, POLR2F, POLR2G, POLR2H, POLR2I, POLR2J, POLR2K, POLR2L, POU2F1, POU2F2, RPAP2, RPRD1A, RPRD1B, RPRD2, SNAPC1, SNAPC2, SNAPC3, SNAPC4, SNAPC5, SP1, TAF11, TAF13, TAF5, TAF6, TAF8, TAF9, TBP, ZNF143.
INTS2 is functionally linked, without direction, to [same complex, shared input] ELL, ELL2, ELL3, ICE1, ICE2, NCBP1, NCBP2, PHAX, SRRT, ZC3H8.
INTS2 is functionally linked, without direction, to [same complex] INTS1, INTS10, INTS11, INTS12, INTS13, INTS14, INTS3, INTS4, INTS5, INTS6, INTS7, INTS8, INTS9, NABP1, NABP2.